Native and non-native host assessment towards metabolic pathway reconstructions of plant natural products
Native and non-native host assessment towards metabolic pathway reconstructions of plant natural products. Ipsita Pujari, et al. Biotechnol Rep (Amst). 2021 Jun;30:e00619. PMC8091882, F1

Metabolic refactoring in heterologous hosts a. Identification of biosynthetic gene clusters b. Consideration of the metabolic network and flux regulations in native hosts and non-native hosts using a synthetic biology approach c. Determination of the gene responsible for the compound of interest and causes for flux perturbations and upgrading the metabolic network using gene editing and promoter engineering followed by pathway refactoring in suitable heterologous hosts d. Post refactoring analysis in non-native hosts along with precursor input and metabolite output evaluations.
